Coenzyme A biosynthesis in Salmonella newport (strain SL254)

Class: Cofactor biosynthesis

Sub-pathway: CoA from (R)-pantothenate
Step 1 of 5: Pantothenate kinase, gene coaA (SNSL254_A4472), UniProt B4T0Y0, EC 2.7.1.33
  (R)-pantothenate + ATP = (R)-4'-phosphopantothenate + ADP + H(+) [RHEA:16373]
  Location: Cytoplasm
  Evidence for the pathway: by sequence model
Step 4 of 5: Phosphopantetheine adenylyltransferase, gene coaD (SNSL254_A4005), UniProt B4SXD6, EC 2.7.7.3
  (R)-4'-phosphopantetheine + ATP + H(+) = 3'-dephospho-CoA + diphosphate [RHEA:19801]
  Cofactors: Mg(2+)
  Location: Cytoplasm
  Function: Reversibly transfers an adenylyl group from ATP to 4'-phosphopantetheine, yielding dephospho-CoA (dPCoA) and pyrophosphate.
  Evidence for the pathway: by sequence model
